MNXR103004: Phospholipase A2 (phosphatidylglycerol, n-C14:0) (periplasm)

Reaction: 1-tetradecanoyl-sn-glycero-3-phospho-(1'-sn-glycerol) (MNXM1371574) + H(+) (MNXM1) + tetradecanoate (MNXM314) = Phosphatidylglycerol (ditetradecanoyl, n-C14:0) (MNXM737417) + H2O (WATER)
Mass and charge balanced.
Compounds:
- 1-tetradecanoyl-sn-glycero-3-phospho-(1'-sn-glycerol) (MNXM1371574; chebi:72826), C20H40O9P, charge -1, SMILES CCCCCCCCCCCCCC(=O)OC[C@@H](O)COP(=O)([O-])OC[C@@H](O)CO
- H(+) (MNXM1; mnx:PROTON), H, charge 1, SMILES [H+]
- tetradecanoate (MNXM314; chebi:30807), C14H27O2, charge -1, SMILES CCCCCCCCCCCCCC(=O)[O-]
- Phosphatidylglycerol (ditetradecanoyl, n-C14:0) (MNXM737417; biggM:pg140), C34H66O10P, charge -1, SMILES CCCCCCCCCCCCCC(=O)OCC(COP(=O)([O-])OCC(O)CO)OC(=O)CCCCCCCCCCCCC
- H2O (WATER; mnx:WATER), H2O, charge 0, SMILES [H]O[H]

The same reaction in each source database:
- BiGG PLIPA2G140pp (Phospholipase A2 (phosphatidylglycerol, n-C14:0) (periplasm)): 1-Acyl-sn-glycero-3-phosphoglycerol (n-C14:0) + H+ + Tetradecanoate (n-C14:0) = H2O H2O + Phosphatidylglycerol (ditetradecanoyl, n-C14:0)
